Signaling pathways involved in regulation of and therapeutic avenues for targeting the LOX family
Targeting Lysyl Oxidase Family Meditated Matrix Cross-Linking as an Anti-Stromal Therapy in Solid Tumours. Yordanos F.I. Setargew, et al. Cancers (Basel). 2021 Feb;13(3):491. PMC7865543, Figure 3

Signaling pathways involved in regulation of and therapeutic avenues for targeting the LOX family. Transforming growth factor-β (TGF-β) regulates LOX family expression through the phosphoinositide 3-kinase/protein kinase B (PI3K/Akt) signaling pathway. LOX family induced ECM stiffening causes mechano-activation of mitogen activated protein kinase (MAPK) and focal adhesion kinase/proto-oncogene tyrosine-protein kinase (FAK/Src) signaling pathways which are also known to upregulate LOX family expression, whilst decreasing oxygen diffusion into the tumour resulting in hypoxia. Hypoxia stabilizes hypoxia-inducible factor 1-alpha (HIF-1α) and leads to increased LOX and LOXL2 transcription through binding the hypoxia response elements in their promoters. LOX family members can be inhibited directly with small molecule drugs targeting their active sites (1A) or humanized antibodies that may bind directly or indirectly (allosterically) to the active sites of individual family members (1B). Alternately, LOX family members can be inhibited indirectly through use of copper chelators which remove the critical copper cofactor from the lysyl oxidase active site (2A), inhibitors of copper trafficking proteins (2B), inhibitors of bone morphogenetic protein 1 (BMP1) to prevent LOX and LOXL1 proenzyme processing and activation (3) or inhibitors of the components of the pathways involved in LOX family regulation (4). Abbreviations: Mitogen-activated protein kinase kinase (MEK), extracellular signal-regulated kinase (ERK), messenger RNA (mRNA).

Text mining of the figure suggests these Homo sapiens genes: LOX, BMP1, SRC, LOXL2, LOXL1
